Organism: Homo sapiens
Modification: phosphorylation

Substrates and sites (the sources may list a subunit or partner of the modifying enzyme):
1. CCNH: Ser304 [SIGNOR; PMID 10993082]
2. E2F1: Ser375 [SIGNOR; PMID 18794899, 22945643]
3. H3-3B: Ser11 [SIGNOR; PMID 18418385]
4. H3-4: Ser11 [SIGNOR; PMID 18418385]
5. H3C3: Ser11 [SIGNOR; PMID 18418385]
6. SMAD1: Ser187 [PhosphoSite, SIGNOR, phosphoELM; PMID 19914161]; Ser195 [HPRD, PhosphoSite, SIGNOR, phosphoELM; PMID 19914161, 19914168]; Ser206 [HPRD, PhosphoSite, SIGNOR, phosphoELM; PMID 19914161]; Ser214 [HPRD, PhosphoSite, SIGNOR, phosphoELM; PMID 19914161, 19914168]
7. SMAD3: Thr179 [SIGNOR; PMID 19914161]; Ser208 [HPRD, PhosphoSite, SIGNOR, phosphoELM; PMID 19914161]; Ser213 [SIGNOR; PMID 19914161, 19914168]
8. STAT1: Ser727 [PhosphoSite, REACH, RLIMS-P, SIGNOR, Sparser; PMID 23352233, 24069555, 24088064, 24139904, 26182352, 28139375, 28448849, 28805801, 29239838, 31248103, 31495563, 31552016, 31717492, 34155388]

Enzyme: MED13
Protein name: Mediator of RNA polymerase II transcription subunit 13